MIBiG BGC0000677: cyclooctatin

Organism: Streptomyces melanosporofaciens (NCBI taxon 67327)
Biosynthetic class: terpene, Diterpene (prenyltransferases cotB1; synthases cotB2)
Locus: AB448947.1. Evidence linking the locus to the compound: Knock-out studies; Enzymatic assays; Heterologous expression
Annotation: completeness complete, quality questionable.

Compounds
- cyclooctatin: C20H34O3, 322.2508 Da; SMILES CC(C)C\1CCC2(/C1=C\CC(C3C(CC(C3C2)CO)O)(C)O)C; bioactivity: antibacterial, antiprotozoal, inhibitor; database ids pubchem:5467942

Genes, in cluster order
- cotB1 (BAI44337.1; 359 aa, + strand): geranylgeranyl diphosphate synthase. predicted role: biosynthetic, additional
- cotB2 (BAI44338.1; 307 aa, + strand): geranylgeranyl diphosphate cyclase
- cotB3 (BAI44339.1; 459 aa, + strand): P450. predicted role: biosynthetic, additional; domains p450
- cotB4 (BAI44340.1; 459 aa, + strand): P450. predicted role: biosynthetic, additional; domains p450

References: PMID 19635410, PMID 1474002, PMID 1335449, PMID 25689152